Kinase or kinase group: MAP3K1 (mitogen-activated protein kinase kinase kinase 1)
Species: Homo sapiens
Database: Phospho.ELM

Substrates and sites (1):
- MAP2K7 (mitogen-activated protein kinase kinase 7): S271 DFGISGRLVDSKAKTRSAGCA; T275 SGRLVDSKAKTRSAGCAAYMA; PMID 9312068
